UBE4A (ubiquitination factor E4A)
Signalling relations curated in SPIKE. Organism: Homo sapiens.

- Interacts with: UBE2D3 (Y2H) [PMID 19690564]; UBE2D2 (Y2H) [PMID 19690564]; UBE2D1 (Y2H) [PMID 19690564]; PTP4A3 (Y2H) [PMID 17145710, 17353931]; UBE2D4 (Y2H) [PMID 19690564]